Transport reactions in Escherichia coli (part 1 of 7)
Subsystem of Escherichia coli str. B substr. BL21(DE3) (BioModels MODEL2408040002), a genome-scale metabolic model of Escherichia coli. It holds 831 reactions and 495 genes.
The model assigns no subsystems; reactions are grouped by the KEGG pathway of their KEGG reaction, so a group may be only a fragment of its pathway.

1. L-glutamate transport via diffusion (extracellular to periplasm) (GLUtex)
   L-Glutamate [extracellular space] <-> L-Glutamate [periplasm]
   Genes: ompN [ECD_01348] or phoE [ECD_00238] or ompF [ECD_00933] or ompC [ECD_02142]

2. 4-aminobutyrate/glutamate antiport (periplasm) (GLUABUTt7pp)
   4-Aminobutanoate [cytosol] + L-Glutamate [periplasm] <-> 4-Aminobutanoate [periplasm] + L-Glutamate [cytosol]
   Genes: gadC [ECD_01450]

3. 4-aminobutyrate transport in via proton symport (periplasm) (ABUTt2pp)
   4-Aminobutanoate [periplasm] + H+ [periplasm] -> 4-Aminobutanoate [cytosol] + H+ [cytosol]
   Genes: gabP [ECD_02519]

4. 4-aminobutyrate transport via diffusion (extracellular to periplasm) (ABUTtex)
   4-Aminobutanoate [extracellular space] <-> 4-Aminobutanoate [periplasm]
   Genes: ompN [ECD_01348] or phoE [ECD_00238] or ompF [ECD_00933] or ompC [ECD_02142]

5. L-glutamate transport via proton symport, reversible (periplasm) (GLUt2rpp)
   L-Glutamate [periplasm] + H+ [periplasm] <-> L-Glutamate [cytosol] + H+ [cytosol]
   Genes: gltP [ECD_03949]

6. BIOMASS_Ec_iHK1487_core
   0.000223333 10-Formyltetrahydrofolate [cytosol] + 2.6e-05 [2Fe-2S] iron-sulfur cluster [cytosol] + 0.000223333 2-Octaprenyl-6-hydroxyphenol [cytosol] + 0.000260257 [4Fe-4S] iron-sulfur cluster [cytosol] + 0.513689 L-Alanine [cytosol] + 0.000223333 S-Adenosyl-L-methionine [cytosol] + 0.295792 L-Arginine [cytosol] + 0.241055 L-Asparagine [cytosol] + 0.241055 L-Aspartate [cytosol] + 70.2948 ATP [cytosol] + 2e-06 Biotin [cytosol] + 0.00520514 Calcium [cytosol] + 0.00520514 Chloride [cytosol] + 0.0005762 Coenzyme A [cytosol] + 2.51582e-05 Co2+ [cytosol] + 0.133508 CTP [cytosol] + 0.000708766 Copper [cytosol] + 0.0915798 L-Cysteine [cytosol] + 0.0261125 DATP [cytosol] + 0.0270698 DCTP [cytosol] + 0.0270698 DGTP [cytosol] + 0.0261125 DTTP [cytosol] + 0.000223333 Flavin adenine dinucleotide oxidized [cytosol] + 0.00671463 Fe2+ [cytosol] + 0.00780771 Fe3+ [cytosol] + 0.26316 L-Glutamine [cytosol] + 0.26316 L-Glutamate [cytosol] + 0.612638 Glycine [cytosol] + 0.215096 GTP [cytosol] + 64.9464 H2O [cytosol] + 0.0947378 L-Histidine [cytosol] + 0.290529 L-Isoleucine [cytosol] + 0.195193 Potassium [cytosol] + 0.0194562 KDO(2)-lipid IV(A) [extracellular space] + 0.450531 L-Leucine [cytosol] + 0.343161 L-Lysine [cytosol] + 0.153686 L-Methionine [cytosol] + 0.00867523 Magnesium [cytosol] + 0.000223333 5,10-Methylenetetrahydrofolate [cytosol] + 0.000691416 Manganese [cytosol] + 6.94018e-06 Molybdate [cytosol] + 0.0138944 Two disacharide linked murein units, pentapeptide crosslinked tetrapeptide (A2pm->D-ala) (middle of chain) [periplasm] + 0.00183133 Nicotinamide adenine dinucleotide [cytosol] + 0.000446667 Nicotinamide adenine dinucleotide phosphate [cytosol] + 0.0130128 Ammonium [cytosol] + 0.000322719 Nickel [cytosol] + 0.063814 Phosphatidylethanolamine (dihexadecanoyl, n-C16:0) [periplasm] + 0.075214 Phosphatidylethanolamine (dihexadec-9enoyl, n-C16:1) [periplasm] + 0.185265 L-Phenylalanine [cytosol] + 0.000223333 Protoheme [cytosol] + 0.221055 L-Proline [cytosol] + 0.000223333 Pyridoxal 5'-phosphate [cytosol] + 0.000223333 Riboflavin [cytosol] + 0.215792 L-Serine [cytosol] + 0.000223333 Siroheme [cytosol] + 0.00433761 Sulfate [cytosol] + 9.8e-05 Succinyl-CoA [cytosol] + 0.000223333 5,6,7,8-Tetrahydrofolate [cytosol] + 0.000223333 Thiamine diphosphate [cytosol] + 0.253687 L-Threonine [cytosol] + 0.0568427 L-Tryptophan [cytosol] + 0.137896 L-Tyrosine [cytosol] + 5.53526e-05 Undecaprenyl diphosphate [cytosol] + 0.144104 UTP [cytosol] + 0.423162 L-Valine [cytosol] + 0.000340937 Zinc [cytosol] -> 70.12 ADP [cytosol] + 70.12 H+ [cytosol] + 70.1161 Phosphate [cytosol] + 0.773903 Diphosphate [cytosol]

7. Na+/glutamate symport (periplasm) (GLUt4pp)
   L-Glutamate [periplasm] + Sodium [periplasm] -> L-Glutamate [cytosol] + Sodium [cytosol]
   Genes: gltS [ECD_03511]

8. L-glutamate transport via ABC system (periplasm) (GLUabcpp), EC 3.6.3.21
   ATP [cytosol] + L-Glutamate [periplasm] + H2O [cytosol] -> ADP [cytosol] + L-Glutamate [cytosol] + H+ [cytosol] + Phosphate [cytosol]
   Genes: ECD_00621 and ECD_00622 and ECD_00623 Closed in the default model.

9. Glycine transport via diffusion (extracellular to periplasm) (GLYtex)
   Glycine [extracellular space] <-> Glycine [periplasm]
   Genes: ompN [ECD_01348] or phoE [ECD_00238] or ompF [ECD_00933] or ompC [ECD_02142]

10. Glycine transport in via sodium symport (periplasm) (GLYt4pp)
   Glycine [periplasm] + Sodium [periplasm] -> Glycine [cytosol] + Sodium [cytosol]
   Genes: yaaJ [ECD_00007]

11. Glycine transport via facillitated diffusion (GLYtpp)
   Glycine [cytosol] <-> Glycine [periplasm]
   Genes: glpF [ECD_03812]

12. Glycine transport in via proton symport (periplasm) (GLYt2pp)
   Glycine [periplasm] + H+ [periplasm] -> Glycine [cytosol] + H+ [cytosol]
   Genes: yeaV [ECD_01771] or cycA [ECD_04080]

13. Glyceraldehyde transport via diffusion (extracellular to periplasm) (GLYALDtex)
   D-Glyceraldehyde [extracellular space] <-> D-Glyceraldehyde [periplasm]
   Genes: ompN [ECD_01348] or phoE [ECD_00238] or ompF [ECD_00933] or ompC [ECD_02142]

14. Glyceraldehyde facilitated diffusion (periplasm) (GLYALDtpp)
   D-Glyceraldehyde [periplasm] <-> D-Glyceraldehyde [cytosol]
   Genes: glpF [ECD_03812]

15. Glycine betaine transport via diffusion (extracellular to periplasm) (GLYBtex)
   Glycine betaine [extracellular space] <-> Glycine betaine [periplasm]
   Genes: ompN [ECD_01348] or phoE [ECD_00238] or ompF [ECD_00933] or ompC [ECD_02142]

16. Glycine betaine transport via ABC system (periplasm) (GLYBabcpp)
   ATP [cytosol] + Glycine betaine [periplasm] + H2O [cytosol] -> ADP [cytosol] + Glycine betaine [cytosol] + H+ [cytosol] + Phosphate [cytosol]
   Genes: (yehY [ECD_02060] and osmF [ECD_02061] and yehX [ECD_02059] and yehW [ECD_02058]) or (proX [ECD_02535] and proV [ECD_02533] and proW [ECD_02534])

17. Glycine betaine transport via proton antiport (periplasm) (GLYBt3pp)
   Glycine betaine [cytosol] + H+ [periplasm] -> Glycine betaine [periplasm] + H+ [cytosol]
   Genes: emrE [ECD_00493]

18. Glycine betaine transport via proton symport (periplasm) (GLYBt2pp)
   Glycine betaine [periplasm] + H+ [periplasm] -> Glycine betaine [cytosol] + H+ [cytosol]
   Genes: yeaV [ECD_01771] or proP [ECD_03982]

19. Glycerol transport via diffusion (extracellular to periplasm) (GLYCtex)
   Glycerol [extracellular space] <-> Glycerol [periplasm]
   Genes: ompN [ECD_01348] or phoE [ECD_00238] or ompF [ECD_00933] or ompC [ECD_02142]

20. Glycerol transport via channel (periplasm) (GLYCtpp)
   Glycerol [cytosol] <-> Glycerol [periplasm]
   Genes: glpF [ECD_03812] (can also be spontaneous)

21. Glycerol-3-phosphate transport via diffusion (extracellular to periplasm) (GLYC3Ptex)
   Glycerol 3-phosphate [extracellular space] <-> Glycerol 3-phosphate [periplasm]
   Genes: ompN [ECD_01348] or phoE [ECD_00238] or ompF [ECD_00933] or ompC [ECD_02142]

22. Glycerol-3-phosphate : phosphate antiporter (periplasm) (GLYC3Pt6pp)
   Glycerol 3-phosphate [periplasm] + Phosphate [cytosol] -> Glycerol 3-phosphate [cytosol] + Phosphate [periplasm]
   Genes: glpT [ECD_02166]

23. Sn-Glycerol 3-phosphate transport via ABC system (periplasm) (GLYC3Pabcpp), EC 3.6.3.20
   ATP [cytosol] + Glycerol 3-phosphate [periplasm] + H2O [cytosol] -> ADP [cytosol] + Glycerol 3-phosphate [cytosol] + H+ [cytosol] + Phosphate [cytosol]
   Genes: ugpB [ECD_03302] and ugpA [ECD_03301] and ugpE [ECD_03300] and ugpC [ECD_03299]

24. Glycolate transport via diffusion (extracellular to periplasm) (GLYCLTtex)
   Glycolate [extracellular space] <-> Glycolate [periplasm]
   Genes: ompN [ECD_01348] or phoE [ECD_00238] or ompF [ECD_00933] or ompC [ECD_02142]

25. Glycolate transport via sodium symport (periplasm) (GLYCLTt4pp)
   Glycolate [periplasm] + Sodium [periplasm] -> Glycolate [cytosol] + Sodium [cytosol]
   Genes: actP [ECD_03939]

26. Glycolate transport via proton symport, reversible (periplasm) (GLYCLTt2rpp)
   Glycolate [periplasm] + H+ [periplasm] <-> Glycolate [cytosol] + H+ [cytosol]
   Genes: lldP [ECD_03461] or glcA [ECD_02843]

27. GTP transport via diffusion (extracellular to periplasm) (GTPtex)
   GTP [extracellular space] <-> GTP [periplasm]
   Genes: phoE [ECD_00238] or ompN [ECD_01348] or ompC [ECD_02142] or ompF [ECD_00933]

28. Guanine transport via diffusion (extracellular to periplasm) (GUAtex)
   Guanine [extracellular space] <-> Guanine [periplasm]
   Genes: tsx [ECD_00359]

29. Guanine transport via diffusion (periplasm) (GUAtpp)
   Guanine [periplasm] <-> Guanine [cytosol]
   Genes: ghxQ [ECD_02717] or ghxP [ECD_03936]

30. Guanine transport in via proton symport (periplasm) (GUAt2pp)
   Guanine [periplasm] + H+ [periplasm] -> Guanine [cytosol] + H+ [cytosol]
   Genes: xanP [ECD_03512]

31. Proton transport via diffusion (extracellular to periplasm) (Htex)
   H+ [extracellular space] <-> H+ [periplasm]
   Genes: ompN [ECD_01348] or phoE [ECD_00238] or ompF [ECD_00933] or ompC [ECD_02142]

32. Hydrogen transport via diffusion (extracellular to periplasm) (H2tex)
   Hydrogen [extracellular space] <-> Hydrogen [periplasm]
   Genes: ompN [ECD_01348] or phoE [ECD_00238] or ompF [ECD_00933] or ompC [ECD_02142]

33. Hydrogen transport diffusion (periplasm) (H2tpp)
   Hydrogen [periplasm] <-> Hydrogen [cytosol]
   Genes: none (spontaneous)

34. Hydrogenase (menaquinone8: 2 protons) (periplasm) (HYD2pp)
   Hydrogen [cytosol] + 2 H+ [cytosol] + Menaquinone 8 [cytosol] -> 2 H+ [periplasm] + Menaquinol 8 [cytosol]
   Genes: (hyaC [ECD_00977] and hyaB [ECD_00976] and hyaA [ECD_00975]) or (hybA [ECD_02872] and hybC [ECD_02870] and hybO [ECD_02873] and hybB [ECD_02871])

35. Nitrate reductase (Menaquinol-8) (periplasm) (NO3R2pp)
   2 H+ [cytosol] + Menaquinol 8 [cytosol] + Nitrate [cytosol] -> H2O [cytosol] + 2 H+ [periplasm] + Menaquinone 8 [cytosol] + Nitrite [cytosol]
   Genes: (narW [ECD_01424] and narY [ECD_01425] and narZ [ECD_01426] and narV [ECD_01423]) or (narJ [ECD_01204] and narG [ECD_01202] and narI [ECD_01205] and narH [ECD_01203])

36. DsbA protein reoxidation reaction (anaerobic) (DSBAO2)
   Periplasmic protein disulfide isomerase I (reduced) [periplasm] + Menaquinone 8 [cytosol] -> Periplasmic protein disulfide isomerase I (oxidized) [periplasm] + Menaquinol 8 [cytosol]
   Genes: dsbB [ECD_01160] and dsbA [ECD_03746]

37. Nitrate reductase (Menaquinol-8) (periplasm) (NO3R2bpp), EC 1.7.99.4
   Menaquinol 8 [cytosol] + Nitrate [periplasm] -> H2O [periplasm] + Menaquinone 8 [cytosol] + Nitrite [periplasm]
   Genes: napB [ECD_02130] and napA [ECD_02133] and napC [ECD_02129]

38. NADH dehydrogenase (menaquinone-8 & 3 protons) (periplasm) (NADH17pp), EC 1.6.5.3
   4 H+ [cytosol] + Menaquinone 8 [cytosol] + Nicotinamide adenine dinucleotide - reduced [cytosol] -> 3 H+ [periplasm] + Menaquinol 8 [cytosol] + Nicotinamide adenine dinucleotide [cytosol]
   Genes: nuoJ [ECD_02205] and nuoI [ECD_02206] and nuoB [ECD_02212] and nuoA [ECD_02213] and nuoH [ECD_02207] and nuoM [ECD_02202] and nuoK [ECD_02204] and nuoF [ECD_02209] and nuoL [ECD_02203] and nuoN [ECD_02201] and nuoG [ECD_02208] and nuoC [ECD_02211] and nuoE [ECD_02210]

39. Trimethylamine N-oxide reductase (menaquinol 8) (periplasm) (TMAOR1pp)
   H+ [periplasm] + Menaquinol 8 [cytosol] + Trimethylamine N-oxide [periplasm] -> H2O [periplasm] + Menaquinone 8 [cytosol] + Trimethylamine [periplasm]
   Genes: (torA [ECD_01000] and torC [ECD_00999]) or (torZ [ECD_01843] and torY [ECD_01844])

40. Formate Dehydrogenase (menaquinone-8) (periplasm) (FDH5pp)
   Formate [periplasm] + 2 H+ [cytosol] + Menaquinone 8 [cytosol] -> CO2 [periplasm] + H+ [periplasm] + Menaquinol 8 [cytosol]
   Genes: (fdnI [ECD_01434] and fdnG [ECD_01432] and fdnH [ECD_01433]) or (fdoG [ECD_03779] and fdoH [ECD_03778] and fdoI [ECD_03777])

41. Dimethyl sulfoxide reductase (Menaquinol 8) (periplasm) (DMSOR1pp)
   Dimethyl sulfoxide [periplasm] + Menaquinol 8 [cytosol] -> Dimethyl sulfide [periplasm] + H2O [periplasm] + Menaquinone 8 [cytosol]
   Genes: torZ [ECD_01843] and torY [ECD_01844]

42. Dimethyl sulfide transport via diffusion (extracellular to periplasm) (DMStex)
   Dimethyl sulfide [extracellular space] <-> Dimethyl sulfide [periplasm]
   Genes: ompN [ECD_01348] or phoE [ECD_00238] or ompF [ECD_00933] or ompC [ECD_02142]

43. Cytochrome oxidase bd (menaquinol-8: 2 protons) (periplasm) (CYTBD2pp)
   2 H+ [cytosol] + Menaquinol 8 [cytosol] + 0.5 O2 [cytosol] -> H2O [cytosol] + 2 H+ [periplasm] + Menaquinone 8 [cytosol]
   Genes: appC [ECD_00981] and appB [ECD_00982]

44. Nitrite Reductase (Menaquinole-8, periplasm) (NTRIR4pp)
   2 H+ [periplasm] + 3 Menaquinol 8 [cytosol] + Nitrite [periplasm] -> 2 H2O [periplasm] + 3 Menaquinone 8 [cytosol] + Ammonium [periplasm]
   Genes: nrfC [ECD_03944] and nrfA [ECD_03942] and nrfB [ECD_03943] and nrfD [ECD_03945]

45. Trimethylamine transport via diffusion (extracellular to periplasm) (TMAtex)
   Trimethylamine [extracellular space] <-> Trimethylamine [periplasm]
   Genes: ompN [ECD_01348] or phoE [ECD_00238] or ompF [ECD_00933] or ompC [ECD_02142]

46. Nitrite transport via diffusion (extracellular to periplasm) (NO2tex)
   Nitrite [extracellular space] <-> Nitrite [periplasm]
   Genes: ompN [ECD_01348] or phoE [ECD_00238] or ompF [ECD_00933] or ompC [ECD_02142]

47. Nitrite Reductase (Ubiquinole-8, periplasm) (NTRIR3pp)
   2 H+ [periplasm] + Nitrite [periplasm] + 3 Ubiquinol-8 [cytosol] -> 2 H2O [periplasm] + Ammonium [periplasm] + 3 Ubiquinone-8 [cytosol]
   Genes: nrfC [ECD_03944] and nrfA [ECD_03942] and nrfB [ECD_03943] and nrfD [ECD_03945]

48. Nitrite transport in via proton symport, reversible (periplasm) (NO2t2rpp)
   H+ [periplasm] + Nitrite [periplasm] <-> H+ [cytosol] + Nitrite [cytosol]
   Genes: narK [ECD_01201] or nirC [ECD_03218]

49. Nitrate transport in via nitrite antiport (periplasm) (NO3t7pp)
   Nitrite [cytosol] + Nitrate [periplasm] -> Nitrite [periplasm] + Nitrate [cytosol]
   Genes: narK [ECD_01201] or narU [ECD_01427]

50. Nitrate reductase (Ubiquinol-8) (periplasm) (NO3R1pp)
   2 H+ [cytosol] + Nitrate [cytosol] + Ubiquinol-8 [cytosol] -> H2O [cytosol] + 2 H+ [periplasm] + Nitrite [cytosol] + Ubiquinone-8 [cytosol]
   Genes: (narW [ECD_01424] and narY [ECD_01425] and narZ [ECD_01426] and narV [ECD_01423]) or (narJ [ECD_01204] and narG [ECD_01202] and narI [ECD_01205] and narH [ECD_01203])

51. Hydrogenase (Demethylmenaquinone-8: 2 protons) (periplasm) (HYD3pp), EC 1.18.99.1
   2-Demethylmenaquinone 8 [cytosol] + Hydrogen [cytosol] + 2 H+ [cytosol] -> 2-Demethylmenaquinol 8 [cytosol] + 2 H+ [periplasm]
   Genes: (hyaC [ECD_00977] and hyaB [ECD_00976] and hyaA [ECD_00975]) or (hybA [ECD_02872] and hybC [ECD_02870] and hybO [ECD_02873] and hybB [ECD_02871])

52. Trimethylamine N-oxide reductase (demethylmenaquinol 8) (periplasm) (TMAOR2pp)
   2-Demethylmenaquinol 8 [cytosol] + H+ [periplasm] + Trimethylamine N-oxide [periplasm] -> 2-Demethylmenaquinone 8 [cytosol] + H2O [periplasm] + Trimethylamine [periplasm]
   Genes: (torA [ECD_01000] and torC [ECD_00999]) or (torZ [ECD_01843] and torY [ECD_01844])

53. NADH dehydrogenase (demethylmenaquinone-8 & 3 protons) (periplasm) (NADH18pp), EC 1.6.5.3
   2-Demethylmenaquinone 8 [cytosol] + 4 H+ [cytosol] + Nicotinamide adenine dinucleotide - reduced [cytosol] -> 2-Demethylmenaquinol 8 [cytosol] + 3 H+ [periplasm] + Nicotinamide adenine dinucleotide [cytosol]
   Genes: nuoJ [ECD_02205] and nuoI [ECD_02206] and nuoB [ECD_02212] and nuoA [ECD_02213] and nuoH [ECD_02207] and nuoM [ECD_02202] and nuoK [ECD_02204] and nuoF [ECD_02209] and nuoL [ECD_02203] and nuoN [ECD_02201] and nuoG [ECD_02208] and nuoC [ECD_02211] and nuoE [ECD_02210]

54. Dimethyl sulfoxide reductase (Demethylmenaquinol 8) (periplasm) (DMSOR2pp)
   2-Demethylmenaquinol 8 [cytosol] + Dimethyl sulfoxide [periplasm] -> 2-Demethylmenaquinone 8 [cytosol] + Dimethyl sulfide [periplasm] + H2O [periplasm]
   Genes: torZ [ECD_01843] and torY [ECD_01844]

55. Hydrogenase (ubiquinone-8: 2 protons) (periplasm) (HYD1pp)
   Hydrogen [cytosol] + 2 H+ [cytosol] + Ubiquinone-8 [cytosol] -> 2 H+ [periplasm] + Ubiquinol-8 [cytosol]
   Genes: (hybA [ECD_02872] and hybC [ECD_02870] and hybO [ECD_02873] and hybB [ECD_02871]) or (hyaC [ECD_00977] and hyaB [ECD_00976] and hyaA [ECD_00975]) or (hycE [ECD_02571] and hycB [ECD_02574] and hycD [ECD_02572] and hycC [ECD_02573] and hycF [ECD_02570] and hycG [ECD_02569])

56. H2O transport via diffusion (extracellular to periplasm) (H2Otex)
   H2O [extracellular space] <-> H2O [periplasm]
   Genes: ompN [ECD_01348] or ompC [ECD_02142] or ompG [ECD_01296] or ompL [ECD_03760] or spontaneous or ompA [ECD_00961] or phoE [ECD_00238] or ompF [ECD_00933]

57. O2 transport via diffusion (periplasm) (O2tpp)
   O2 [periplasm] <-> O2 [cytosol]
   Genes: none (spontaneous)

58. NAD(P) transhydrogenase (periplasm) (THD2pp), EC 1.6.1.1
   2 H+ [periplasm] + Nicotinamide adenine dinucleotide - reduced [cytosol] + Nicotinamide adenine dinucleotide phosphate [cytosol] -> 2 H+ [cytosol] + Nicotinamide adenine dinucleotide [cytosol] + Nicotinamide adenine dinucleotide phosphate - reduced [cytosol]
   Genes: pntB [ECD_01571] and pntA [ECD_01572]

59. 1,5-Diaminopentane transport via diffusion (extracellular to periplasm) (DAPtex)
   1,5-Diaminopentane [extracellular space] <-> 1,5-Diaminopentane [periplasm]
   Genes: ompN [ECD_01348] or phoE [ECD_00238] or ompF [ECD_00933] or ompC [ECD_02142]

60. (S)-Propane-1,2-diol transport via diffusion (extracellular to periplasm) (12PPDStex)
   (S)-Propane-1,2-diol [extracellular space] <-> (S)-Propane-1,2-diol [periplasm]
   Genes: ompN [ECD_01348] or phoE [ECD_00238] or ompF [ECD_00933] or ompC [ECD_02142]

61. (S)-Propane-1,2-diol facilitated transport (periplasm) (12PPDStpp)
   (S)-Propane-1,2-diol [periplasm] <-> (S)-Propane-1,2-diol [cytosol]

62. 2-dehydro-3-deoxy-D-gluconate transport via diffusion (extracellular to periplasm) (DDGLCNtex)
   2-Dehydro-3-deoxy-D-gluconate [extracellular space] <-> 2-Dehydro-3-deoxy-D-gluconate [periplasm]
   Genes: ompN [ECD_01348] or phoE [ECD_00238] or ompF [ECD_00933] or ompC [ECD_02142]

63. 2-dehydro-3-deoxy-D-gluconate transport via proton symport, reversible (periplasm) (DDGLCNt2rpp)
   2-Dehydro-3-deoxy-D-gluconate [periplasm] + H+ [periplasm] <-> 2-Dehydro-3-deoxy-D-gluconate [cytosol] + H+ [cytosol]
   Genes: kdgT [ECD_03795]

64. Meso-2,6-Diaminoheptanedioate transport via diffusion (extracellular to periplasm) (26DAHtex)
   Meso-2,6-Diaminoheptanedioate [extracellular space] <-> Meso-2,6-Diaminoheptanedioate [periplasm]
   Genes: ompN [ECD_01348] or phoE [ECD_00238] or ompF [ECD_00933] or ompC [ECD_02142]

65. M-diaminopimelic acid ABC transport (periplasm) (DAPabcpp)
   Meso-2,6-Diaminoheptanedioate [periplasm] + ATP [cytosol] + H2O [cytosol] -> Meso-2,6-Diaminoheptanedioate [cytosol] + ADP [cytosol] + H+ [cytosol] + Phosphate [cytosol]

66. 3-hydroxycinnamic acid transport via diffusion (extracellular to periplasm) (HCINNMtex)
   3-hydroxycinnamic acid [extracellular space] <-> 3-hydroxycinnamic acid [periplasm]
   Genes: ompN [ECD_01348] or phoE [ECD_00238] or ompF [ECD_00933] or ompC [ECD_02142]

67. 3-hydroxycinnamic acid transport via proton symport, reversible (periplasm) (HCINNMt2rpp)
   3-hydroxycinnamic acid [periplasm] + H+ [periplasm] <-> 3-hydroxycinnamic acid [cytosol] + H+ [cytosol]
   Genes: mhpT [ECD_00307]

68. 3-(3-hydroxyphenyl)propionate transport via diffusion (extracellular to periplasm) (HPPPNtex)
   3-(3-hydroxy-phenyl)propionate [extracellular space] <-> 3-(3-hydroxy-phenyl)propionate [periplasm]
   Genes: ompC [ECD_02142] or ompF [ECD_00933] or ompN [ECD_01348] or phoE [ECD_00238]

69. 3-(3-hydroxyphenyl)propionate transport via proton symport, reversible (periplasm) (HPPPNt2rpp)
   3-(3-hydroxy-phenyl)propionate [periplasm] + H+ [periplasm] <-> 3-(3-hydroxy-phenyl)propionate [cytosol] + H+ [cytosol]
   Genes: mhpT [ECD_00307]

70. Acetate transport via diffusion (extracellular to periplasm) (ACtex)
   Acetate [extracellular space] <-> Acetate [periplasm]
   Genes: ompN [ECD_01348] or phoE [ECD_00238] or ompF [ECD_00933] or ompC [ECD_02142]

71. Acetate reversible transport via proton symport (periplasm) (ACt2rpp)
   Acetate [periplasm] + H+ [periplasm] <-> Acetate [cytosol] + H+ [cytosol]
   Genes: satP [ECD_00010]

72. Na+/Acetate symport (periplasm) (ACt4pp)
   Acetate [periplasm] + Sodium [periplasm] -> Acetate [cytosol] + Sodium [cytosol]
   Genes: actP [ECD_03939]

73. Acetaldehyde transport via diffusion (extracellular to periplasm) (ACALDtex)
   Acetaldehyde [extracellular space] <-> Acetaldehyde [periplasm]
   Genes: ompN [ECD_01348] or phoE [ECD_00238] or ompF [ECD_00933] or ompC [ECD_02142]

74. Acetaldehyde reversible transport (periplasm) (ACALDtpp)
   Acetaldehyde [periplasm] <-> Acetaldehyde [cytosol]
   Genes: none (spontaneous)

75. N-acetyl-D-mannosamine transport via diffusion (extracellular to periplasm) (ACMANAtex)
   N-Acetyl-D-mannosamine [extracellular space] <-> N-Acetyl-D-mannosamine [periplasm]
   Genes: ompF [ECD_00933] or ompC [ECD_02142] or phoE [ECD_00238] or ompN [ECD_01348]

76. N-acetyl-D-mannosamine transport via PTS  (periplasm) (ACMANAptspp)
   N-Acetyl-D-mannosamine [periplasm] + Phosphoenolpyruvate [cytosol] -> N-Acetyl-D-mannosamine 6-phosphate [cytosol] + Pyruvate [cytosol]
   Genes: manX [ECD_01787] and manY [ECD_01788] and ptsH [ECD_02315] and ptsI [ECD_02316] and manZ [ECD_01789]

77. Pyruvate reversible transport via proton symport (periplasm) (PYRt2rpp)
   H+ [periplasm] + Pyruvate [periplasm] <-> H+ [cytosol] + Pyruvate [cytosol]

78. N-acetylmuramate transport via diffusion (extracellular to periplasm) (ACMUMtex)
   N-Acetylmuramate [extracellular space] -> N-Acetylmuramate [periplasm]
   Genes: ompN [ECD_01348] or phoE [ECD_00238] or ompF [ECD_00933] or ompC [ECD_02142]

79. N-acetylmuramate transport via PEP:Pyr PTS (periplasm) (ACMUMptspp)
   N-Acetylmuramate [periplasm] + Phosphoenolpyruvate [cytosol] -> N-acetylmuramate 6-phosphate [cytosol] + Pyruvate [cytosol]
   Genes: ptsH [ECD_02315] and crr [ECD_02317] and ptsI [ECD_02316] and murP [ECD_02329]

80. D-galactose transport via diffusion (extracellular to periplasm) (GALtex)
   D-Galactose [extracellular space] <-> D-Galactose [periplasm]
   Genes: ompN [ECD_01348] or phoE [ECD_00238] or ompF [ECD_00933] or ompC [ECD_02142]

81. D-galactose transport in via proton symport (periplasm) (GALt2pp)
   D-Galactose [periplasm] + H+ [periplasm] -> D-Galactose [cytosol] + H+ [cytosol]
   Genes: galP [ECD_02773]

82. D-galactose transport via ABC system (periplasm) (GALabcpp), EC 3.6.3.17
   ATP [cytosol] + D-Galactose [periplasm] + H2O [cytosol] -> ADP [cytosol] + D-Galactose [cytosol] + H+ [cytosol] + Phosphate [cytosol]
   Genes: (yjfF [ECD_04099] and ytfQ [ECD_04096] and ytfR [ECD_04097] and ytfT [ECD_04098]) or (ECD_02077 and ECD_02078)

83. D-galactarte transport via diffusion (extracellular to periplasm) (GALCTtex)
   D-Galactarate [extracellular space] <-> D-Galactarate [periplasm]
   Genes: ompN [ECD_01348] or phoE [ECD_00238] or ompF [ECD_00933] or ompC [ECD_02142]

84. D-galactarte transport via proton symport, reversible (periplasm) (GALCTt2rpp)
   D-Galactarate [periplasm] + H+ [periplasm] <-> D-Galactarate [cytosol] + H+ [cytosol]
   Genes: gudP [ECD_02634] or garP [ECD_02992]

85. D-galactonate transport via diffusion (extracellular to periplasm) (GALCTNtex)
   D-Galactonate [extracellular space] <-> D-Galactonate [periplasm]
   Genes: ompN [ECD_01348] or phoE [ECD_00238] or ompF [ECD_00933] or ompC [ECD_02142]

86. D-galactonate transport via proton symport (periplasm) (GALCTNt2pp)
   D-Galactonate [periplasm] + H+ [periplasm] -> D-Galactonate [cytosol] + H+ [cytosol]
   Genes: dgoT [ECD_03574]

87. Galactitol transport via diffusion (extracellular to periplasm) (GALTtex)
   Galactitol [extracellular space] <-> Galactitol [periplasm]
   Genes: ompN [ECD_01348] or phoE [ECD_00238] or ompF [ECD_00933] or ompC [ECD_02142]

88. Galactitol transport via PEP:Pyr PTS (periplasm) (GALTptspp)
   Galactitol [periplasm] + Phosphoenolpyruvate [cytosol] -> Galactitol 1-phosphate [cytosol] + Pyruvate [cytosol]
   Genes: gatB [ECD_02019] and ptsH [ECD_02315] and gatC [ECD_02018] and gatA [ECD_02020] and ptsI [ECD_02316]

89. D-galacturonate transport via diffusion (extracellular to periplasm) (GALURtex)
   D-Galacturonate [extracellular space] <-> D-Galacturonate [periplasm]
   Genes: ompN [ECD_01348] or phoE [ECD_00238] or ompF [ECD_00933] or ompC [ECD_02142]

90. D-galacturonate transport via proton symport, reversible (periplasm) (GALURt2rpp)
   D-Galacturonate [periplasm] + H+ [periplasm] <-> D-Galacturonate [cytosol] + H+ [cytosol]
   Genes: exuT [ECD_02962]

91. Cob(1)alamin transport via ABC system (periplasm) (CBL1abcpp), EC 3.6.3.33
   ATP [cytosol] + Cob(I)alamin [periplasm] + H2O [cytosol] -> ADP [cytosol] + Cob(I)alamin [cytosol] + H+ [cytosol] + Phosphate [cytosol]
   Genes: btuF [ECD_00157] and btuD [ECD_01678] and btuC [ECD_01680]

92. D-glucosamine transport via diffusion (extracellular to periplasm) (GAMtex)
   D-Glucosamine [extracellular space] <-> D-Glucosamine [periplasm]
   Genes: ompN [ECD_01348] or phoE [ECD_00238] or ompF [ECD_00933] or ompC [ECD_02142]

93. D-glucosamine transport via PEP:Pyr PTS (periplasm) (GAMptspp)
   D-Glucosamine [periplasm] + Phosphoenolpyruvate [cytosol] -> D-Glucosamine 6-phosphate [cytosol] + Pyruvate [cytosol]
   Genes: manX [ECD_01787] and ptsI [ECD_02316] and ptsH [ECD_02315] and manZ [ECD_01789] and manY [ECD_01788]

94. Gamma-butyrobetaine transport via diffusion (extracellular to periplasm) (GBBTNtex)
   Gamma-butyrobetaine [extracellular space] <-> Gamma-butyrobetaine [periplasm]
   Genes: ompN [ECD_01348] or phoE [ECD_00238] or ompF [ECD_00933] or ompC [ECD_02142]

95. CO2 transporter via diffusion (periplasm) (CO2tpp)
   CO2 [periplasm] <-> CO2 [cytosol]
   Genes: none (spontaneous)

96. L-histidine transport via diffusion (extracellular to periplasm) (HIStex)
   L-Histidine [extracellular space] <-> L-Histidine [periplasm]
   Genes: ompN [ECD_01348] or phoE [ECD_00238] or ompF [ECD_00933] or ompC [ECD_02142]

97. L-histidine transport via ABC system (periplasm) (HISabcpp), EC 3.6.3.21
   ATP [cytosol] + H2O [cytosol] + L-Histidine [periplasm] -> ADP [cytosol] + H+ [cytosol] + L-Histidine [cytosol] + Phosphate [cytosol]
   Genes: hisQ [ECD_02233] and hisM [ECD_02232] and hisP [ECD_02231] and hisJ [ECD_02234]

98. L-histidine reversible transport via proton symport (periplasm) (HISt2rpp)
   H+ [periplasm] + L-Histidine [periplasm] <-> H+ [cytosol] + L-Histidine [cytosol]
   Genes: aroP [ECD_00111]

99. Hexanoate transport via diffusion (extracellular to periplasm) (HXAtex)
   Hexanoate (n-C6:0) [extracellular space] <-> Hexanoate (n-C6:0) [periplasm]
   Genes: ompN [ECD_01348] or phoE [ECD_00238] or ompF [ECD_00933] or ompC [ECD_02142]

100. Fatty-acid-CoA ligase (hexanoate transport via vectoral Co-A coupling) (FACOAL60t2pp)
   ATP [cytosol] + Coenzyme A [cytosol] + H+ [periplasm] + Hexanoate (n-C6:0) [periplasm] -> AMP [cytosol] + H+ [cytosol] + Hexanoyl-CoA (n-C6:0CoA) [cytosol] + Diphosphate [cytosol]
   Genes: fadD [ECD_01775] or fadK [ECD_01670]

101. Hexanoate transport via proton symport, reversible (periplasm) (HEXt2rpp)
   H+ [periplasm] + Hexanoate (n-C6:0) [periplasm] <-> H+ [cytosol] + Hexanoate (n-C6:0) [cytosol]
   Genes: atoE [ECD_02150]

102. Hypoxanthine transport via diffusion (extracellular to periplasm) (HYXNtex)
   Hypoxanthine [extracellular space] <-> Hypoxanthine [periplasm]
   Genes: ompF [ECD_00933] or ompC [ECD_02142] or phoE [ECD_00238] or ompN [ECD_01348]

103. Hypoxanthine transport (periplasm) (HYXNtpp)
   Hypoxanthine [periplasm] <-> Hypoxanthine [cytosol]
   Genes: ghxP [ECD_03936] or ghxQ [ECD_02717]

104. L-idonate transport via diffusion (extracellular to periplasm) (IDONtex)
   L-Idonate [extracellular space] <-> L-Idonate [periplasm]
   Genes: ompN [ECD_01348] or phoE [ECD_00238] or ompF [ECD_00933] or ompC [ECD_02142]

105. L-idonate transport via proton symport, reversible (periplasm) (IDONt2rpp), EC 3.6.3.-
   H+ [periplasm] + L-Idonate [periplasm] <-> H+ [cytosol] + L-Idonate [cytosol]
   Genes: idnT [ECD_04131]

106. L-isoleucine transport via diffusion (extracellular to periplasm) (ILEtex)
   L-Isoleucine [extracellular space] <-> L-Isoleucine [periplasm]
   Genes: ompN [ECD_01348] or phoE [ECD_00238] or ompF [ECD_00933] or ompC [ECD_02142]

107. L-isoleucine transport via ABC system (periplasm) (ILEabcpp)
   ATP [cytosol] + H2O [cytosol] + L-Isoleucine [periplasm] -> ADP [cytosol] + H+ [cytosol] + L-Isoleucine [cytosol] + Phosphate [cytosol]
   Genes: livH [ECD_03306] and livG [ECD_03304] and livM [ECD_03305] and livJ [ECD_03309] and livF [ECD_03303]

108. L-isoleucine transport out via proton antiport (periplasm) (ILEt3pp)
   H+ [periplasm] + L-Isoleucine [cytosol] -> H+ [cytosol] + L-Isoleucine [periplasm]
   Genes: yjeH [ECD_04011]